Relations of Homo sapiens LAPTM4B in Comparative Toxicogenomics Database, through Pathway Commons

LAPTM4B is affected by 2,3,7,8-tetrachlorodibenzodioxine [PMID 21570461, 22298810, 34747641]; 5-aza-2'-deoxycytidine [PMID 23300844]; Copper [PMID 20971185]; Lactic Acid [PMID 30851411]; N(alpha)-methyl-L-tryptophan [PMID 31054353]; all-trans-retinoic acid [PMID 21934132, 23724009, 33167477]; aristolochic acid A [PMID 33212167]; benzo[a]pyrene [PMID 27901495]; cadmium dichloride [PMID 18560533]; chloropicrin [PMID 26352163]; cisplatin [PMID 23300844, 27392435]; cyclosporin A [PMID 20106945, 27989131]; doxorubicin [PMID 29803840]; paracetamol [PMID 29067470, 33387578]; phenobarbital [PMID 19159669]; temozolomide [PMID 31758290]; triclosan [PMID 30510588]; valproic acid [PMID 23179753, 25979313, 29154799].